Pathway figure: Mesenchymal Stem Cell-Derived Exosomes and Other Extracellular Vesicles as New Remedies in the Therapy of Inflammatory Diseases
Paper: Mesenchymal Stem Cell-Derived Exosomes and Other Extracellular Vesicles as New Remedies in the Therapy of Inflammatory Diseases. Carl Randall Harrell, et al. Cells. 2019 Dec;8(12):1605. PMC6952783, F1
Text mining of the figure suggests these Homo sapiens genes: TRAF6, CCL24, CCL17

Caption: Modulation of phenotype and function of colonic macrophages as the main mechanism for mesenchymal stem cell-derived extracellular vesicle (MSC-EV)-based attenuation of ulcerative colitis: MSC-EVs reduced cleavage of caspase-3, -8 and -9 and alleviated release of damage-associated molecular patterns (DAMPs) from injured gut epithelial cells, resulting in attenuated activation of NF-κB signaling pathway in colon macrophages. Through the delivery of miR-146a, MSC-EVs inhibited TNF receptor-associated factor 6 (TRAF6) and IL-1 receptor-associated kinase 1 (IRAK1) expression, down-regulated phosphorylation of NF-κB p65 and inhibited generation of inflammatory M1 phenotype in macrophages, which was manifested by down-regulated expression of inducible nitric oxide synthase (iNOS), significantly reduced production of nitric oxide (NO), inflammatory cytokines (TNF-α, IL-1β, IL-6) and chemokines (CCL-17 and CCL-24) and resulted in reduced influx of circulating neutrophils, monocytes and lymphocytes in the inflamed gut. Additionally, MSC-EVs induced polarization of colon macrophages in anti-inflammatory M2 phenotype, manifested by increased secretion of immunosuppressive cytokines TGF-β and IL-10 and alleviation of colitis.
